Causal activity model. Organism: Danio rerio.

1. activity of exosc2 [mutant phenotype: PMID 33333712]
   is causally upstream of or within ribonucleotide metabolic process [mutant phenotype: PMID 33333712]
2. activity of exosc2 [mutant phenotype: PMID 33333712]
   is causally upstream of or within spinal cord development [mutant phenotype: PMID 33333712]
3. activity of exosc2 [mutant phenotype: PMID 33333712]
   is causally upstream of or within neural retina development [mutant phenotype: PMID 33333712]

Gene products: exosc2

Model: Ribonucleotide metabolic process enabled by exosc2 Drer